Azospirillum auxin and elicitors configure root architecture
A century of Azospirillum: plant growth promotion and agricultural promise. Ramón Pelagio-Flores, et al. Plant Signal Behav. 2025 Aug 27;20(1). PMC12392797, F2

Azospirillum auxin and elicitors configure root architecture. Bacterial auxin secretion and lipopolysaccharides inhibit primary root growth while promoting the formation of lateral roots and root hairs through a pathway involving the Target Of Rapamycin (TOR) signaling. On the other hand, flagellin, the major protein from the flagellum, may act to promote root hairs through an as yet unknown mechanism
